fdx1b (ZFIN:ZDB-GENE-060526-382)
Organism: Danio rerio
Type: Gene Ontology causal activity model

Annotated activities:
- fdx1b acts causally upstream of or within cortisol biosynthetic process [mutant phenotype: PMID 26650568]
- fdx1b acts causally upstream of or within steroid biosynthetic process [mutant phenotype: PMID 26650568]